Pathway: protoporphyrin-IX biosynthesis
Organism: Salinispora arenicola (strain CNS-205)

Class: Porphyrin-containing compound metabolism

Sub-pathway: 5-aminolevulinate from L-glutamyl-tRNA(Glu)
Step 1 of 2: Glutamyl-tRNA reductase, gene hemA (Sare_0426), UniProt A8LZI9, EC 1.2.1.70
  (S)-4-amino-5-oxopentanoate + tRNA(Glu) + NADP(+) = L-glutamyl-tRNA(Glu) + NADPH + H(+) [RHEA:12344]
  Function: Catalyzes the NADPH-dependent reduction of glutamyl-tRNA(Glu) to glutamate 1-semialdehyde (GSA).
  Evidence for the pathway: by sequence model
Step 2 of 2: Glutamate-1-semialdehyde 2,1-aminomutase, gene hemL (Sare_4520), UniProt A8M6S5, EC 5.4.3.8
  (S)-4-amino-5-oxopentanoate = 5-aminolevulinate [RHEA:14265]
  Cofactors: pyridoxal 5'-phosphate
  Location: Cytoplasm
  Evidence for the pathway: by sequence model
